(R)-N-cycloheptyl-6-((((tetrahydro-2-furyl)methyl)amino)methyl)thieno(2,3-d)pyrimidin-4-ylamine
Rattus norvegicus, Comparative Toxicogenomics Database, MeSH C523946

Interactions in context:
- (R)-N-cycloheptyl-6-((((tetrahydro-2-furyl)methyl)amino)methyl)thieno(2,3-d)pyrimidin-4-ylamine binds to and results in decreased activity of GRM1 protein (PMID 17597604)
